Pathway: L-asparagine biosynthesis
Organism: Mannheimia succiniciproducens (strain KCTC 0769BP / MBEL55E)

Class: Amino-acid biosynthesis

Sub-pathway: L-asparagine from L-aspartate (ammonia route)
Step 1 of 1: Aspartate--ammonia ligase, gene asnA (MS0036), UniProt Q65WL7, EC 6.3.1.1
  L-aspartate + NH4(+) + ATP = L-asparagine + AMP + diphosphate + H(+) [RHEA:11372]
  Location: Cytoplasm
  Evidence for the pathway: by sequence model
